epas1b (ZFIN:ZDB-GENE-060607-11)
Organism: Danio rerio
Type: Gene Ontology causal activity model

Annotated activities:
- epas1b acts causally upstream of or within response to hypoxia [expression pattern: PMID 21343420]
- epas1b acts causally upstream of or within response to activity [expression pattern: PMID 21343420]
- epas1b acts causally upstream of or within digestive tract development [mutant phenotype: PMID 25000307]
- epas1b acts causally upstream of or within neuron apoptotic process [genetic interaction: PMID 19123687]
- epas1b acts causally upstream of or within regulation of neuron apoptotic process [mutant phenotype: PMID 21546908]
- epas1b acts causally upstream of or within embryonic liver development [mutant phenotype: PMID 25000307]
- epas1b acts causally upstream of or within neuronal stem cell population maintenance [mutant phenotype: PMID 27323909]
- epas1b acts causally upstream of or within neuron differentiation [mutant phenotype: PMID 21546908]
- epas1b acts causally upstream of or within exocrine pancreas development [mutant phenotype: PMID 25000307]
- epas1b has transcription cis-regulatory region binding [direct assay: PMID 25000307]